benzaldehyde
Mus musculus, Comparative Toxicogenomics Database, MeSH C032175

Benzaldehyde results in increased activity of protein:
- Slc2a1 (PMID 20955755)

Interactions in context:
- ALDH1A1 protein results in increased metabolism of benzaldehyde (PMID 21256123)
- ALDH3A1 protein results in increased metabolism of benzaldehyde (PMID 21256123)
- benzaldehyde binds to and results in increased activity of OR8A1 protein (PMID 11943806)
- [benzaldehyde co-treated with Glucose deficiency] results in decreased activity of SLC2A1 protein (PMID 20955755)

Effects on cell and tissue processes:
- [Tretinoin affects aldehyde biosynthetic process] which results in increased abundance of benzaldehyde, in Fetus, Palate (PMID 37278767)
